FKBP1B: pathway-derived functional interactions
Reactome functional interaction network. Organism: Homo sapiens.

FKBP1B is acted on by [activation] SRI.
FKBP1B is functionally linked, without direction, to [same complex] ASPH, RYR1, RYR2, RYR3, TRDN.
FKBP1B is functionally linked, without direction, to [same reaction] CALM3.
FKBP1B is inhibited by (-) [inhibition] CLIC2.